Regulated entity: MYCBPAP
Type: protein
Organism: Homo sapiens
Identifier: Q8TBZ2
Protein name: MYCBP-associated protein

Curated causal relations that act on it:
- CBL (E3 ubiquitin-protein ligase CBL) up-regulates the activity of MYCBPAP by monoubiquitination.
  Evidence (PMID 17255943; Homo sapiens, HEK-293 cell): We moreover found that AMAP1 is monoubiquitinated, rather than polyubiquitinated, by virtue of Cbl and provide evidence that the ability of AMAP1 to be monoubiquitinated is important for its involvement in invasion.